Organism: Homo sapiens

Regulation collected from pathway and interaction resources:
1. LAG3 (Lymphocyte activation gene 3 protein) inhibits [this complex] [SIGNOR; PMID 35413245]

Target: CHEBI:166824+CHEBI:53000+HLA-DPB1+HLA-DQA1
Identifier: complex of CHEBI:166824_CHEBI:53000_P01909_P04440